cytoplasmic tyrosine-protein kinase BMX
KEGG ortholog K08896
Symbol: BMX, ETK
EC: 2.7.10.2

Functional classification
* KEGG Orthology (KO) > Brite Hierarchies > Protein families: metabolism > Protein kinases
* Enzymes > 2. Transferases > 2.7  Transferring phosphorus-containing groups > 2.7.10  Protein-tyrosine kinases > 2.7.10.2  non-specific protein-tyrosine kinase
* Protein kinases > Non-receptor tyrosine kinases > TEC family

Genes in model organisms
* Homo sapiens (human): BMX
* Mus musculus (house mouse): Bmx
* Rattus norvegicus (rat): Bmx

Cross-references
* GO: 0004715

References
* Qiu Y et al. Etk/Bmx, a tyrosine kinase with a pleckstrin-homology domain, is an effector of phosphatidylinositol 3'-kinase and is involved in interleukin 6-induced neuroendocrine differentiation of prostate cancer cells. Proc Natl Acad Sci U S A 95:3644-9 (1998) PMID:9520419
